Ortholog: sigma-E factor negative regulatory protein RseB
KEGG ortholog K03598
Symbol: rseB

Functional classification:
- KEGG Orthology (KO) > Brite Hierarchies > Protein families: genetic information processing > Transcription machinery
- Transcription machinery > Prokaryotic type > Bacterial type > Other transcription-related factors > RNA polymerase-associated proteins

Genes in model organisms:
- Escherichia coli K-12 MG1655: rseB
- Pseudomonas aeruginosa PAO1: mucB

Cross-references:
- COG: COG3026

References:
- Collinet B et al. RseB binding to the periplasmic domain of RseA modulates the RseA:sigmaE interaction in the cytoplasm and the availability of sigmaE.RNA polymerase. J Biol Chem 275:33898-904 (2000) PMID:11777003
- Missiakas D et al. Modulation of the Escherichia coli sigmaE (RpoE) heat-shock transcription-factor activity by the RseA, RseB and RseC proteins. Mol Microbiol 24:355-71 (1997) PMID:9159522
